Caption: A graphical summary of the effects on different cell populations and cytokines, involved in an allergic immune response, after exposure to polysaccharides, herbal medicinal plants or traditional Chinese medicine. The reported mode of action of either natural polysaccharides or medicinal plants appears to be quite similar in murine models. Mice supplemented with abovementioned sources demonstrates reduced allergen-specific IgE antibody responses and a marked reduction in clinical symptom severity including diarrhea and drop in temperature (clinical symptoms not shown). Reduced IgE expression levels inhibits mast cell degranulation leading to symptomatic relief. Polysaccharides and medicinal plants mediate Th-1 pathway by expressing IFN-γ, IL-10, IL-12, and IL-22 maintaining the intestinal epithelial barrier function and preventing antigen presentation to dendritic cells (DC). Reduced levels of chemokines such as IL-25 and IL-33 results in decreased antigen presentation on DC's. Th-1, T-helper-1; DC's, Dendritic cells; IL, Interleukin; IFN-γ, Interferon gamma.
Paper: A Comprehensive Review on Natural Bioactive Compounds and Probiotics as Potential Therapeutics in Food Allergy Treatment. Kunal Pratap, et al. Front Immunol. 2020;11:996. PMC7326084, F2
Pathway figure: Graphical summary of the effects on different cell populations and cytokines, involved in an allergic immune response, after exposure to polysaccharides, herbal medicinal plants or traditional Chinese medicine
